Pathway figure: KRAS signaling pathway with potential mechanisms of resistance
Paper: Mechanisms and current advances in treating KRAS-mutated lung cancer. Cynthia Hsin-Ya Chao, et al. Chin Med J Pulm Crit Care Med. 2025 Sep;3(3). PMC12529572, F3
Candidate Homo sapiens genes, from OCR of the figure and alias matching: EGFR, ALK, BRAF, GRB2, TP53, KRAS, PIK3CA, STK11, NFE2L2, KEAP1, CCND1, RALGDS, MTOR

Caption: KRAS signaling pathway with potential mechanisms of resistance. Primary resistance is most common due to co-occurring mutations with TP53, PIK3CA, STK11, and KEAP1/NFE2L2. Secondary resistance can arise through additional driver mutations that lead to RTK upregulation, KRAS alterations, and downstream pathway activations. AKT: Protein kinase B; ALK: Anaplastic lymphoma kinase; BRAF: V-raf murine sarcoma viral oncogene homolog B1; CDK: Cyclin-dependent kinase; E2F: Early region 2 binding factor; EGFR: Epidermal growth factor receptor; ERK: Extracellular signal-regulated kinase; G12A: Glycine-to-alanine substitution at codon 12; G12C: Glycine-to-cysteine substitution at codon 12; G12D: Glycine-to-aspartic acid substitution at codon 12; G12V: Glycine-to-valine substitution at codon 12; G13D: Glycine-to-aspartic acid substitution at codon 13; Q61D: Glutamine-to-aspartic acid substitution at codon 61; GDP: Guanosine diphosphate; GRB2: Growth factor receptor-bound protein 2; GTP: Guanosine triphosphate; HER2: Human epidermal growth factor receptor 2; KEAP1: Kelch-like ECH-associated protein 1; KRAS: Kirsten rat sarcoma viral oncogene homolog; MAPK: Mitogen-activated protein kinase; MEK: Mitogen-activated protein kinase (MAPK) kinase; MET: Mesenchymal-epithelial transition; mTOR: Mammalian target of rapamycin; NFE2L2: Nuclear factor erythroid 2-related factor 2; P: Phosphorylation; PD-L1: Programmed death-ligand 1; PI3K: Phosphoinositide-3-kinase; PIK3CA: Phosphatidylinositol-4,5-bisphosphate 3-kinase catalytic subunit alpha; PLD: Phospholipase D; RAF: Rapidly accelerated fibrosarcoma; RAL: Ras-like; RALGDS: Ral guanine nucleotide dissociation stimulator; RB: Retinoblastoma tumor suppressor protein; RTK: Receptor tyrosine kinase; SHP2: Src homology region 2 domain-containing phosphatase 2; SOS: Son of sevenless; STK11: Serine/threonine kinase 11; TP53: Tumor protein 53
